Regulated entity: RNF186
Type: protein
Organism: Homo sapiens
Identifier: Q9NXI6
Protein name: E3 ubiquitin-protein ligase RNF186

Curated causal relations that act on it:
- Ub:E2 (complex: E2 conjugating enzyme, Ubiquitin) up-regulates the activity of RNF186 by ubiquitination.
  Evidence (PMID 34199813; Homo sapiens): The ubiquitination process is mediated sequentially by three classes of enzymes consisting of a Ub-activating enzyme E1, a Ub-conjugating enzyme E2, and a Ub ligase E3. Ub is first activated by E1 in an adenosine 5′-triphosphate (ATP)-dependent manner t